Reaction: GDP + G00079 = GDP-L-fucose + Monofucosyllactoisooctaosylceramide
Not balanced or not checked.
Compounds:
- GDP (MNXM1103287; keggG:G10620)
- G00079 (MNXM9286; keggG:G00079)
- GDP-L-fucose (MNXM731357; keggG:G10615)
- Monofucosyllactoisooctaosylceramide (MNXM736116; keggG:G04561)

The same reaction in each source database:
- KEGG: GDP-L-fucose + Monofucosyllactoisooctaosylceramide <=> GDP + G00079

Names: type 1 galactoside alpha-(1,2)-fucosyltransferase
EC numbers: 2.4.1.69 (type 1 galactoside alpha-(1,2)-fucosyltransferase)
Source identifiers: KEGG R06086
MetaNetX MNXR149432
